Organism: Mesomycoplasma hyopneumoniae (strain J / ATCC 25934 / NCTC 10110) (Mycoplasma hyopneumoniae)

Sub-pathway: (S)-lactate from pyruvate
Step 1 of 1: L-lactate dehydrogenase, gene ldh (MHJ_0133), UniProt P0C0J3, EC 1.1.1.27
  (S)-lactate + NAD(+) = pyruvate + NADH + H(+) [RHEA:23444]
  Location: Cytoplasm
  Evidence for the pathway: by sequence model

Pathway: pyruvate fermentation to lactate (fermentation) in Mesomycoplasma hyopneumoniae (strain J / ATCC 25934 / NCTC 10110) (Mycoplasma hyopneumoniae).
